Curated chemical-gene interactions, Comparative Toxicogenomics Database
Organism: Mus musculus

Effects on cell and tissue processes:
- [Glyphosate affects fatty acid metabolic process] which results in decreased abundance of the compound analog, in Testis (PMID 37087751)

Compound: 11-hydroxy-5,8,12,14-eicosatetraenoic acid (MeSH C027356)
